EC 6.1.1.9, valine---tRNA ligase (SABIO-RK enzyme)
Other names: L-valine:tRNAVal ligase (AMP-forming); valyl-tRNA synthetase; valyl-transfer ribonucleate synthetase; valyl-transfer RNA synthetase; valyl-transfer ribonucleic acid synthetase; valine transfer ribonucleate ligase; valine translase
Class: Ligases > Forming carbon-oxygen bonds > Ligases forming aminoacyl-tRNA and related compounds

Reactions measured:
- ATP + L-Valine + tRNA(Val) <-> Diphosphate + AMP + L-Valyl-tRNA(Val)
- ATP + Valine <-> Diphosphate + Valyl-AMP
- H2O + L-Threonyl-tRNA(Val) <-> L-Threonine + tRNA(Val)
- H2O + L-Valyl-tRNA(Val) <-> L-Valine + tRNA(Val)
- ATP + Threonine <-> Diphosphate + Threonyl-AMP